MNXR203420: reaction in the MetaNetX namespace

Reaction: a very long-chain fatty acyl-CoA + 2 NADPH = a very long-chain primary fatty alcohol + 2 NADP(+) + CoA
Not balanced or not checked.
Compounds:
- a very long-chain fatty acyl-CoA (MNXM1089170; chebi:138261), C22H31N7O17P3S*, charge -4, SMILES [*]C(=O)SCCNC(=O)CCNC(=O)[C@H](O)C(C)(C)COP(=O)([O-])OP(=O)([O-])OC[C@H]1O[C@@H](N2C=NC3=C2N=CN=C3N)[C@H](O)[C@@H]1OP(=O)([O-])[O-]
- NADPH (MNXM738702; chebi:57783), C21H26N7O17P3, charge -4, SMILES NC(=O)C1=CN([C@@H]2O[C@H](COP(=O)([O-])OP(=O)([O-])OC[C@H]3O[C@@H](N4C=NC5=C4N=CN=C5N)[C@H](OP(=O)([O-])[O-])[C@@H]3O)[C@@H](O)[C@H]2O)C=CC1
- a very long-chain primary fatty alcohol (MNXM1089224; chebi:138741), CH3O*, charge 0, SMILES [*]CO
- NADP(+) (MNXM5; chebi:58349), C21H25N7O17P3, charge -3, SMILES NC(=O)C1=CC=C[N+]([C@@H]2O[C@H](COP(=O)([O-])OP(=O)([O-])OC[C@H]3O[C@@H](N4C=NC5=C4N=CN=C5N)[C@H](OP(=O)([O-])[O-])[C@@H]3O)[C@@H](O)[C@H]2O)=C1
- CoA (MNXM727276; chebi:57287), C21H32N7O16P3S, charge -4, SMILES CC(C)(COP(=O)([O-])OP(=O)([O-])OC[C@H]1O[C@@H](N2C=NC3=C2N=CN=C3N)[C@H](O)[C@@H]1OP(=O)([O-])[O-])[C@@H](O)C(=O)NCCC(=O)NCCS

The same reaction in each source database:
- Rhea 81751: a very long-chain fatty acyl-CoA + 2 NADPH + 2 H(+) = a very long-chain primary fatty alcohol + 2 NADP(+) + CoA
